Candidate Homo sapiens genes, from OCR of the figure and alias matching: ATG101, ATG13, ULK1, ULK2, ATG14, NBR1, ATG5, ATG12, ATG7, ATG3
Candidate Mus musculus genes, from OCR of the figure and alias matching: Atg101, Atg13, Ulk1, Ulk2, Atg14, Nbr1, Atg5, Atg12, Atg7, Atg3

Caption: Schematic representation of basic autophagy pathway. Upon deprivation of growth factors, increase in AMP level and pathogen infection lead to AMPK activation and subsequent inhibition of mTORC1 function. In contrast, in the presence of growth signals PI3K-AKT signaling pathway activates mTOR. Inhibition of mTORC1 results in activation of ULK complex, which phosphorylates Beclin-1, leading to VPS34 activation and initiation of phagophore formation. ULK functions in a complex with ULK1, ULK2, FIP200, ATG13 and ATG101, while VPS34 function within the PIK3C3 complex containing its regulatory subunit, VPS15, ATG14 and Beclin-1, which further recruits to WIPI and ATG2 for phagophore elongation. Several ATG proteins engage two evolutionarily conserved ubiquitin-like conjugation systems - ATG12-ATG5 and phosphatidylethanolamine (PE)-conjugated LC3 (LC3-II) targeted to the pre-autophagosomal membrane. In the ATG12-ATG5 conjugation system, the complex further interacts with ATG16, where ATG7 functions as an E1-like enzyme and ATG10 factions as an E2-like enzyme. In the other system, LC3 is first cleaved by a cysteine protease ATG4 to generate LC3-I, which is further conjugated with PE to form membrane bound LC3-II facilitated by ATG7 and ATG3. The cytoplasmic damaged cargo is then ubiquitinated, captured by adaptor molecules - p62 or NBR1 and subsequently delivered to the phagophore membrane. Matured autophagosome then fuses with endolysosomal vesicles forming an autolysosome, where the cargo is degraded and provide nutrients. AMPK, AMP activated protein kinase; mTORC1, mammalian target of rapamycin complex 1; PI3K, phosphatidylinositol 3-kinase; PIK3C3, Phosphatidylinositol 3-Kinase Catalytic Subunit Type 3; LC3, microtubule-associated protein 1 light chain 3; Ub, ubiquitin; NBR1, neighbor of BRCA1 gene 1.
Paper: Therapeutic Potential of Exploiting Autophagy Cascade Against Coronavirus Infection. Subhajit Maity, et al. Front Microbiol. 2021;12:675419. PMC8160449, F1
Pathway figure: Therapeutic Potential of Exploiting Autophagy Cascade Against Coronavirus Infection
